Methionine synthase (gene MTR, UniProt Q4JIJ3, BMDBP00414)

Organism: Bos taurus
Type: enzyme
EC: 2.1.1.13
General function: Amino acid transport and metabolism
Specific function: Catalyzes the transfer of a methyl group from methyl-cobalamin to homocysteine, yielding enzyme-bound cob(I)alamin and methionine. Subsequently, remethylates the cofactor using methyltetrahydrofolate (By similarity).

Reactions
Homocysteine + 5-Methyltetrahydrofolic acid => L-Methionine + Tetrahydrofolic acid

Associated metabolites
Cobalt; L-Methionine; Homocysteine; Pterin; S-Adenosylmethionine; Tetrahydrofolic acid; Cobalamin; Methylcobalamin; Cob(I)alamin; Cob(II)alamin

Pathways
Amino-acid biosynthesis; Betaine Metabolism (SMP0087182); L-methionine biosynthesis via de novo pathway; L-methionine from L-homocysteine (MetH route): step 1/1; Methionine Metabolism (SMP0087249)